Automatic matches of the figure's words to Mus musculus gene names (unchecked): Hif1a, Cd4, Th

Caption: CD73-generated adenosine orchestrates the tumor-stroma interplay to promote cancer growth. The concerted action of CD39 and CD73 represents the main pathway for extracellular adenosine production in the tumor microenvironment. These two ectonucleotidases are expressed not only by tumor stromal cells (such as endothelial cells or tumor-associated regulatory T cells) but also by certain cancer cells, allowing for the conversion of extracellular ATP (released by dying tumor cells) into adenosine. Adenosine exerts its tumor-promoting effects in paracrine and autocrine fashion by activating adenosine receptors expressed by tumors cells, endothelial cells, or immune cells. Activation of A2A adenosine receptors inhibits IFN-γ production and cytotoxic killing by CD8+ T cells and promotes CD4+ cells differentiation into T-regulatory cells. This immunosupressive effect is strengthened by adenosine action on the tumor-surrounding endothelium which consists in repressing T-cell homing to tumors through the downmodulation of adhesion proteins such as ICAM-1, VCAM-1 or P-selectin. Simultaneously, A2A and A2B engagement on endothelial cells also enhance the production of proangiogenic factors including VEGF, b-FGF, and IL-8. This effect is mediated by HIF-1 and synergizes with the hypoxic tumoral microenvironment. Finally, CD73-generated adenosine also promotes tumor development by directly acting on cancer cells through A2A and/or A2B adenosine receptor activation and subsequent enhancement of invasiveness and chemotactic response.
Paper: CD73-Generated Adenosine: Orchestrating the Tumor-Stroma Interplay to Promote Cancer Growth. Bertrand Allard, et al. J Biomed Biotechnol. 2012;2012:485156. PMC3482007, F1
Pathway figure: CD73-generated adenosine orchestrates the tumor-stroma interplay to promote cancer growth
